MNXR155634: Diacylglycerol kinase(18:1(9Z)/20:4(5Z,8Z,11Z,14Z))

Reaction: 1,2-Diacyl-sn-glycerol(18:1(9Z)/20:4(5Z,8Z,11Z,14Z)) (MNXM1091548) + ATP (MNXM3) = 1-9-octadecenoyl-2-5,8,11,14-eicosatetraenoyl-sn-glycerol-3-phosphate (MNXM1093558) + ADP (MNXM40333)
Not balanced or not checked.
Compounds:
- 1,2-Diacyl-sn-glycerol(18:1(9Z)/20:4(5Z,8Z,11Z,14Z)) (MNXM1091548; biggM:12dgr1819Z204n6)
- ATP (MNXM3; chebi:30616), C10H12N5O13P3, charge -4, SMILES NC1=NC=NC2=C1N=CN2[C@@H]1O[C@H](COP(=O)([O-])OP(=O)([O-])OP(=O)([O-])[O-])[C@@H](O)[C@H]1O
- 1-9-octadecenoyl-2-5,8,11,14-eicosatetraenoyl-sn-glycerol-3-phosphate (MNXM1093558; biggM:pa1819Z204n6)
- ADP (MNXM40333; chebi:456216), C10H12N5O10P2, charge -3, SMILES NC1=NC=NC2=C1N=CN2[C@@H]1O[C@H](COP(=O)([O-])OP(=O)([O-])[O-])[C@@H](O)[C@H]1O

The same reaction in each source database:
- BiGG DAGK_OLE_ARA_c (Diacylglycerol kinase(18:1(9Z)/20:4(5Z,8Z,11Z,14Z))): ADP C10H12N5O10P2 + H+ + 1-9-octadecenoyl-2-5,8,11,14-eicosatetraenoyl-sn-glycerol-3-phosphate = ATP C10H12N5O13P3 + 1,2-Diacyl-sn-glycerol(18:1(9Z)/20:4(5Z,8Z,11Z,14Z))
